Kinetic measurements of one enzymatic reaction
Oryctolagus cuniculus: pyruvate kinase (EC 2.7.1.40), PKM (P11974). Source: Stereospecificity of (E)- and (Z)-phosphoenol-alpha-ketobutyrate with chicken liver phosphoenolpyruvate carboxykinase and related phosphoenolpyruvate-utilizing enzymes (PMID 6277364).
  - forward direction; tissue muscle; activated by Mg2+; pH 7.4, 25 °C; Vmax/Km((E)-Phosphoenol-2-ketobutyrate) 1.667 s^-1 g^-1, Vmax 8.334e-07 katal g^-1, concentration(Mg2+) 0.004 M, concentration(ADP) 0.001 M, Km((E)-Phosphoenol-2-ketobutyrate) 0.0005 M
  - forward direction; tissue muscle; activated by Mn2+; pH 7.4, 25 °C; concentration(ADP) 0.001 M, Vmax/Km((E)-Phosphoenol-2-ketobutyrate) 166.7 s^-1 g^-1, Km((E)-Phosphoenol-2-ketobutyrate) 5.4e-06 M, Vmax 9e-07 katal g^-1, concentration(Mn2+) 0.004 M

Reaction: ADP + (E)-Phosphoenol-2-ketobutyrate <-> ATP + 2-Oxobutyrate (SABIO-RK)